Reaction: 2 1,2-Diacyl-3-beta-D-galactosyl-sn-glycerol (n-C18 1) (MNXM146472) = Digalactosyl-diacylglycerol(n-C18 1) (MNXM147090) + 1,2-Diacyl-sn-glycerol (dioctadec-11-enoyl, n-C18:1) (MNXM3775)
Not balanced or not checked.

The same reaction in each source database:
- BiGG: 1,2-Diacyl-sn-glycerol (dioctadec-11-enoyl, n-C18:1) + Digalactosyl-diacylglycerol(n-C18 1) = 2 1,2-Diacyl-3-beta-D-galactosyl-sn-glycerol (n-C18 1)

Names: 3-beta-D-Galactosyl-1,2-diacylglycerol mono-beta-D-galactosyldiacyl glycerol beta-D-galactosyltransferase (n-C18 1)

Source identifiers: BiGG MGT181
MetaNetX MNXR159675
